retinal pigment epithelium development enabled by exoc5 Drer
GO-CAM causal activity model. Organism: Danio rerio.
Gene products: exoc5

Activities in causal order:
1. activity of exoc5 [mutant phenotype: PMID 34064901]
   occurs in: retinal pigment epithelial cell [PMID 34064901]
   is causally upstream of or within step 2 (retinal pigment epithelium development) [mutant phenotype: PMID 34064901]

2. retinal pigment epithelium development
   occurs in: retinal pigmented epithelium [PMID 34064901]
   is causally upstream of or within step 3 (photoreceptor cell outer segment organization) [mutant phenotype: PMID 34064901]

3. photoreceptor cell outer segment organization
   occurs in: retinal rod cell [PMID 34064901]; retinal cone cell [PMID 34064901]